Type: protein
Organism: Homo sapiens

Targets:
- [this protein] up-regulates the activity of Cullin 1-RBX1-Skp1 (complex) by binding. PMID 10514424
- [this protein] destabilizes NFKBIB by binding. PMID 10514424
- [this protein] down-regulates WEE1 by binding; acting in SCF-betaTRCP. PMID 15340381
- [this protein] is a component of SCF-betaTRCP (complex). PMID 10023660
- [this protein] destabilizes NFKB1 by polyubiquitination. PMID 10835356
- [this protein] up-regulates CDC25A by ubiquitination; acting in SCF-betaTRCP. PMID 15340381
- [this protein] destabilizes ATF2 by ubiquitination. PMID 33861966
- [this protein] down-regulates CTNNB1 by ubiquitination. PMID 10228155
- [this protein] down-regulates EZH2 by ubiquitination. PMID 24469040
- [this protein] destabilizes GLI1 by ubiquitination. PMID 16421275
- [this protein] destabilizes GLI2 by ubiquitination. PMID 16611981
- [this protein] destabilizes GLI3 by ubiquitination at Lys773, Lys800, Lys779, Lys784. PMID 17283082, PMID 16371461
- [this protein] down-regulates PDCD4 by ubiquitination. PMID 18296647
- [this protein] down-regulates PER1 by ubiquitination. PMID 15917223
- [this protein] down-regulates RAP1GAP by ubiquitination. PMID 25329897
- [this protein] down-regulates SMAD3 by ubiquitination. PMID 11359933
- [this protein] down-regulates SMAD4 by ubiquitination. PMID 14988407
- [this protein] down-regulates YAP1 by ubiquitination; acting in SCF-betaTRCP. PMID 23431053

Regulator: BTRC
Identifier: Q9Y297
Protein name: F-box/WD repeat-containing protein 1A